Enzyme: crotonobetainyl-CoA reductase
EC 1.3.8.13
Class: Oxidoreductases > Acting on the CH-CH group of donors > With a flavin as acceptor
Systematic name: gamma-butyrobetainyl-CoA:electron-transfer flavoprotein 2,3-oxidoreductase
Also called: caiA (gene name)

## Reaction
- gamma-butyrobetainyl-CoA + electron-transfer flavoprotein = crotonobetainyl-CoA + reduced electron-transfer flavoprotein

## Reactions in KEGG
- 4-Trimethylammoniobutanoyl-CoA + Electron-transferring flavoprotein <=> (E)-4-(Trimethylammonio)but-2-enoyl-CoA + Reduced electron-transferring flavoprotein (R11600)

## Substrates
- gamma-butyrobetainyl-CoA; electron-transfer flavoprotein

## Products
- crotonobetainyl-CoA; reduced electron-transfer flavoprotein

## Comment
- The enzyme has been purified from the bacterium Escherichia coli O44 K74, in which it forms a complex with EC 2.8.3.21, L-carnitine CoA-transferase. The electron donor is believed to be an electron-transfer flavoprotein (ETF) encoded by the fixA and fixB genes.

## Orthologs
- crotonobetainyl-CoA dehydrogenase (caiA, K08297): E. coli caiA

## History
- EC 1.3.8.13 created 2017

## References
- Roth S et al. Crotonobetaine reductase from Escherichia coli--a new inducible enzyme of anaerobic metabolization of L(-)-carnitine. Antonie Van Leeuwenhoek 65:63-9 (1994) PMID:8060125
- Preusser A et al. Crotonobetaine reductase from Escherichia coli consists of two proteins. Biochim Biophys Acta 1431:166-78 (1999) PMID:10209289
- Elssner T et al. Isolation, identification, and synthesis of gamma-butyrobetainyl-CoA and crotonobetainyl-CoA, compounds involved in carnitine metabolism of E. coli. Biochemistry 39:10761-9 (2000) PMID:10978161
- Walt A and Kahn ML. The fixA and fixB genes are necessary for anaerobic carnitine reduction in Escherichia coli. J Bacteriol 184:4044-7 (2002) PMID:12081978
